Relations of Homo sapiens RNU6-1024P in Comparative Toxicogenomics Database, through Pathway Commons

RNU6-1024P is affected by Glyphosate [PMID 28711546].